salvianin biosynthesis (MetaCyc pathway)

8 reactions in ModelSEED biochemistry, ordered through shared intermediates.

1. Pelargonidin 3-glucoside + UDP-GLUCOSE => UDP + H+ + pelargonidin-3,5-diglucoside
  RXN-7828.c, rxn24466; EC 2.4.1.-; dG'0 -18.9 +/- 0.4 kcal/mol (eQuilibrator)
2. Caffeoyl-CoA + pelargonidin-3,5-diglucoside <=> CoA + Bisdemalonylsalvianin
  RXN-8138.c, rxn24647; EC 2.3.1.-
3. Malonyl-CoA + Bisdemalonylsalvianin <=> CoA + Monodemalonylsalvianin
  malonyl-CoA:pelargonidin-3-O-(6-caffeoyl-beta-D-glucoside)-5-O-beta-D-glucoside 6'''-O-malonyltransferase, rxn04614; EC 2.3.1.172; dG'0 0.7 +/- 0.6 kcal/mol (eQuilibrator)
4. Malonyl-CoA + Monodemalonylsalvianin <=> CoA + Salvianin
  R06800, rxn04615; EC 2.3.1.-, 2.3.1.214; dG'0 1.8 +/- 0.6 kcal/mol (eQuilibrator)
5. UDP-glucose + Pelargonidin 3-glucoside => UDP + H+ + pelargonidin-3,5-diglucoside
  RXN-7828.c.metaexp.CPD-12575, rxn24467; EC 2.4.1.-; dG'0 -18.3 +/- 0.5 kcal/mol (eQuilibrator)
6. Caffeoyl-CoA + Pelargonidin 3-glucoside <=> CoA + pelargonidin 3-O-beta-D-caffeoylglucoside
  RXN-7997.c, rxn24551; EC 2.3.1.-
7. pelargonidin 3-O-beta-D-caffeoylglucoside + UDP-GLUCOSE => UDP + H+ + Bisdemalonylsalvianin
  RXN-8140.c, rxn24648; EC 2.4.1.-
8. UDP-glucose + pelargonidin 3-O-beta-D-caffeoylglucoside => UDP + H+ + Bisdemalonylsalvianin
  RXN-8140.c.metaexp.CPD-12575, rxn24649; EC 2.4.1.-

Classes: Anthocyanin Biosynthesis; Flavonoid Biosynthesis; Phenylpropanoid Derivative Biosynthesis; Secondary Metabolite Biosynthesis

Contained in: superpathway of anthocyanin biosynthesis (from pelargonidin 3-O-glucoside)